Participants:
- 1-octadecanoyl-2-pentanoyl-sn-glycero-3-phosphocholine: CHEBI:138211; formula C31H62NO8P, charge 0; SMILES CCCCCCCCCCCCCCCCCC(=O)OC[C@H](COP(=O)([O-])OCC[N+](C)(C)C)OC(=O)CCCC
- H2O [water]: CHEBI:15377; formula H2O, charge 0; SMILES O
- pentanoate [valerate]: CHEBI:31011; formula C5H9O2, charge -1; SMILES CCCCC(=O)[O-]
- 1-octadecanoyl-sn-glycero-3-phosphocholine [1-stearoyl-sn-glycero-3-phosphocholine]: CHEBI:73858; formula C26H54NO7P, charge 0; SMILES CCCCCCCCCCCCCCCCCC(=O)OC[C@@H](O)COP(=O)([O-])OCC[N+](C)(C)C
- H(+) [hydron]: CHEBI:15378; formula H, charge 1; SMILES [H+]
Reaction SMILES (left to right): CCCCCCCCCCCCCCCCCC(=O)OC[C@H](COP(=O)([O-])OCC[N+](C)(C)C)OC(=O)CCCC.[H]O[H]>>CCCCC(=O)[O-].CCCCCCCCCCCCCCCCCC(=O)OC[C@@H](O)COP(=O)([O-])OCC[N+](C)(C)C.[H+]
Status: approved, chemically balanced.

Enzymes curated in Swiss-Prot (3 proteins, 3 organisms):
- Mus musculus (Mouse): Abhd3, Phospholipase ABHD3 (Q91ZH7; physiological direction left-to-right; experimental; PMID:21926997)
- Bos taurus (Bovine): ABHD3, Phospholipase ABHD3 (Q0VC00; physiological direction left-to-right; by similarity)
- Homo sapiens (Human): ABHD3, Phospholipase ABHD3 (Q8WU67; physiological direction left-to-right; by similarity)

Literature: PMID:21926997

These participants make up RHEA:54460: 1-octadecanoyl-2-pentanoyl-sn-glycero-3-phosphocholine + H2O = pentanoate + 1-octadecanoyl-sn-glycero-3-phosphocholine + H(+)
